Type: complex
Organism: Homo sapiens

Curated causal relations that act on it:
1. TGFB1 (Transforming growth factor beta-1 proprotein) up-regulates the activity of [this complex] by binding.
  Evidence (PMID 21900405; Homo sapiens): The LAPs of TGF-β1 and TGF-β3 contain RGD sequences near the carboxyl termini. The TGF-β1 form of LAP (LAP1) binds the RGD-binding integrins αvβ1, αvβ3, αvβ5, αvβ6, αvβ8, and α8β1, and LAP3 binds αvβ6 and αvβ8
2. TNC (Tenascin) up-regulates the activity of [this complex] by binding.
  Evidence (PMID 38058842; Homo sapiens, pancreatic adenocarcinoma cell line): TNC is shown to bind to integrin receptors expressed in adjacent PAAD cells, thereby inducing EMT. In addition, TNC expression in CAFs had significant positive correlations with ITGαV, ITGβ1, or ITGβ3 expression in cancer cells, which supports our speculations that the TNC-integrin signaling axis promotes the EMT pathway in cancer cells.
3. ITGAV (Integrin alpha-V) is a component of [this complex].
  Evidence (PMID 16988024): Integrins are one of the major families of cell adhesion receptors (Humphries, 2000; Hynes, 2002). All integrins are non-covalently-linked, heterodimeric molecules containing an α and a β subunit. Both subunits are type I transmembrane proteins, containing large extracellular domains and mostly short cytoplasmic domains (Springer and Wang, 2004; Arnaout et al., 2005). Mammalian genomes contain 18 α subunit and 8 β subunit genes, and to date 24 different α,β combinations have been identified at the protein level. Although some subunits only appear in a single heterodimer, twelve integrins contain the β1 subunit, and five contain αV.
4. ITGB1 (Integrin beta-1) is a component of [this complex].
  Evidence (PMID 16988024): Integrins are one of the major families of cell adhesion receptors (Humphries, 2000; Hynes, 2002). All integrins are non-covalently-linked, heterodimeric molecules containing an α and a β subunit. Both subunits are type I transmembrane proteins, containing large extracellular domains and mostly short cytoplasmic domains (Springer and Wang, 2004; Arnaout et al., 2005). Mammalian genomes contain 18 α subunit and 8 β subunit genes, and to date 24 different α,β combinations have been identified at the protein level. Although some subunits only appear in a single heterodimer, twelve integrins contain the β1 subunit, and five contain αV.

Regulated entity: Av/b1 integrin
Identifier: SIGNOR-C175
Members: ITGB1, ITGAV